# Ifngr1
Organism: Mus musculus
Protein name: Interferon gamma receptor 1

Ligands in cell-cell communication lists:
- Ifng (Interferon gamma): listed by Baccin 2020, Cain 2020, CellTalkDB, ConnectomeDB2025, Ding 2016, NicheNet v1, OmniPath ligrecextra, Skelly 2018, Yuzwa 2016; inferred from the human pair; stimulation; Cytokine; secreted ligand; curators' verdict: correct; PMID 24597649, 10811850, 10986460, 11250200, 12165521, 12438563, 7617032, 7673114, 16110316, 16237089, 7514165, 9111318, 30814731, 17145710, 20304997, 10860730, 8631301, 33961781, 7510216, 16467876, 7615558, 18591661, 15530433, 23898330, 1396683, 15143187, 18988627, 12915721, 29145629, 23331499, 8550631